Autism spectrum disorder
Organism: Homo sapiens
Source: UniProt keyword, keyword

Members (75):
ACBD6, ADGRL1, ADNP, ANK3, ARFGEF1, AUTS2, BCKDK, BCORL1, CACNA1C, CAPRIN1, CDK8, CEP41, CHD8, CNOT1, CNTNAP2, CTNND2, CUL3, DHX9, DIPK2A, DIPK2B, DLL1, EEF1A2, EFR3A, EIF4E, EN2, GRIA2, HOXA1, KCNA2, KCND2, KCTD13, KDM5A, MAGEL2, MARK1, MECP2, MED12L, MSL2, MYT1L, NLGN1, NLGN3, NLGN4X, NOVA2, NTNG2, PDZD8, PIGH, POGZ, PPM1D, PTCHD1, PTEN, RAB39B, RFX7
RPL10, SCN1A, SETD2, SETD5, SHANK2, SHANK3, SLC35A3, SLC4A10, SLC9A9, SOX6, SRRM2, SYNGAP1, TANC2, TBR1, TM4SF20, TMLHE, TNRC6B, TOP2B, TRAPPC10, TRIP12, TRRAP, USP7, ZMYM3, ZNF292, ZNF713